# uridine 5'-monophosphate phosphohydrolase
KEGG reaction R00963

Equation:
UMP + H2O <=> Uridine + Orthophosphate

Compounds:
- H2O (C00001, H2O)
- Orthophosphate (C00009, H3PO4)
- UMP (C00105, C9H13N2O9P)
- Uridine (C00299, C9H12N2O6)

Substrate-product pairs:
- UMP / Uridine (RC00017)

Pathways:
- Pyrimidine metabolism (map00240)
- Metabolic pathways (map01100)
- Nucleotide metabolism (map01232)

Enzymes:
- 5'-nucleotidase (EC 3.1.3.5)
- (EC 3.1.3.-)

Orthologs:
- 5'-nucleotidase (K01081): human NT5C1B-RDH14, NT5C3B, NT5C2, NT5DC4, NT5C, NT5E, NT5C3A, NT5M, NT5C1A, NT5C1B
- 5'-nucleotidase (nagD, K02566): E. coli umpH
- 5'/3'-nucleotidase (surE, K03787): Arabidopsis AT1G72880, AT4G14930; E. coli umpG
- 2',3'-cyclic-nucleotide 2'-phosphodiesterase / 3'-nucleotidase / 5'-nucleotidase (yfkN, K08693)
- pyrimidine 5'-nucleotidase (yjjG, K08723): E. coli yjjG
- 5'-nucleotidase / UDP-sugar diphosphatase (ushA, K11751): E. coli ushA
- 5'-nucleotidase (NT5E, CD73, K19970): human NT5E
- pyrimidine 5'-nucleotidase (pynA, K25434)

Cross-references:
- RHEA: 29362
